One subsystem of Kim2021 - Development of a Genome-Scale Metabolic Model and Phenome Analysis of the Probiotic Escherichia coli Strain Nissle 1917 (BioModels BIOMD0000001062), a genome-scale metabolic model of Escherichia coli: 23 reactions and 5 genes.
The model assigns no subsystems; reactions are grouped by the KEGG pathway of their KEGG reaction, so a group may be only a fragment of its pathway.

1. Acetyl-CoA C-acyltransferase (tetradecanoyl-CoA) (r), EC 2.3.1.9, 2.3.1.16, 2.3.1.155
   Tetradecanoyl-CoA (n-C14:0CoA) + Acetyl-CoA <-> 3-Oxohexadecanoyl-CoA + CoA  (cytosol)
   Genes: fadI or fadA

2. 3-hydroxyacyl-CoA dehydrogenase (3-oxohexadecanoyl-CoA), EC 1.1.1.35, 1.1.1.211
   3-Oxohexadecanoyl-CoA + H+ + NADH <-> (S)-3-Hydroxyhexadecanoyl-CoA + NAD+  (cytosol)
   Genes: fadJ or fadB

3. 3-hydroxyacyl-CoA dehydratase (3-hydroxyhexadecanoyl-CoA), EC 4.2.1.17, 4.2.1.74
   (S)-3-Hydroxyhexadecanoyl-CoA <-> Trans-Hexadec-2-enoyl-CoA + H2O  (cytosol)
   Genes: fadJ or fadB

4. 3-hydroxyacyl-CoA dehydrogenase (3-oxohexadecanoyl-CoA), EC 1.1.1.35, 1.1.1.211
   (S)-3-Hydroxyhexadecanoyl-CoA + NAD+ -> 3-Oxohexadecanoyl-CoA + H+ + NADH  (cytosol)
   Genes: fadB or fadJ

5. Acetyl-CoA C-acyltransferase (butanoyl-CoA) (r), EC 2.3.1.9, 2.3.1.16
   Acetyl-CoA + Butanoyl-CoA <-> 3-Oxohexanoyl-CoA + CoA  (cytosol)
   Genes: fadI or fadA

6. 3-hydroxyacyl-CoA dehydrogenase (3-oxohexanoyl-CoA), EC 1.1.1.35, 1.1.1.211
   3-Oxohexanoyl-CoA + H+ + NADH <-> (S)-3-Hydroxyhexanoyl-CoA + NAD+  (cytosol)
   Genes: fadB or fadJ

7. 3-hydroxyacyl-CoA dehydratase (3-hydroxyhexanoyl-CoA), EC 4.2.1.17, 4.2.1.74
   (S)-3-Hydroxyhexanoyl-CoA <-> Trans-Hex-2-enoyl-CoA + H2O  (cytosol)
   Genes: fadJ or fadB

8. 3-hydroxyacyl-CoA dehydrogenase (3-oxohexanoyl-CoA), EC 1.1.1.35, 1.1.1.211
   (S)-3-Hydroxyhexanoyl-CoA + NAD+ -> 3-Oxohexanoyl-CoA + H+ + NADH  (cytosol)
   Genes: fadB or fadJ

9. Acetyl-CoA C-acyltransferase (octanoyl-CoA) (r), EC 2.3.1.9, 2.3.1.16
   Octanoyl-CoA (n-C8:0CoA) + Acetyl-CoA <-> 3-Oxodecanoyl-CoA + CoA  (cytosol)
   Genes: fadI or fadA

10. 3-hydroxyacyl-CoA dehydrogenase (3-oxodecanoyl-CoA), EC 1.1.1.35, 1.1.1.211
   3-Oxodecanoyl-CoA + H+ + NADH <-> (S)-3-Hydroxydecanoyl-CoA + NAD+  (cytosol)
   Genes: fadB or fadJ

11. 3-hydroxyacyl-CoA dehydratase (3-hydroxydecanoyl-CoA), EC 4.2.1.17, 4.2.1.74
   (S)-3-Hydroxydecanoyl-CoA <-> Trans-Dec-2-enoyl-CoA + H2O  (cytosol)
   Genes: fadJ or fadB

12. 3-hydroxyacyl-CoA dehydrogenase (3-oxodecanoyl-CoA), EC 1.1.1.35, 1.1.1.211
   (S)-3-Hydroxydecanoyl-CoA + NAD+ -> 3-Oxodecanoyl-CoA + H+ + NADH  (cytosol)
   Genes: fadB or fadJ

13. Acetyl-CoA C-acyltransferase (dodecanoyl-CoA) (r), EC 2.3.1.9, 2.3.1.16
   Dodecanoyl-CoA (n-C12:0CoA) + Acetyl-CoA <-> 3-Oxotetradecanoyl-CoA + CoA  (cytosol)
   Genes: fadI or fadA

14. 3-hydroxyacyl-CoA dehydrogenase (3-oxotetradecanoyl-CoA), EC 1.1.1.35, 1.1.1.211
   3-Oxotetradecanoyl-CoA + H+ + NADH <-> (S)-3-Hydroxytetradecanoyl-CoA + NAD+  (cytosol)
   Genes: fadB or fadJ

15. 3-hydroxyacyl-CoA dehydratase (3-hydroxytetradecanoyl-CoA), EC 4.2.1.17, 4.2.1.74
   (S)-3-Hydroxytetradecanoyl-CoA <-> Trans-Tetradec-2-enoyl-CoA + H2O  (cytosol)
   Genes: fadJ or fadB

16. 3-hydroxyacyl-CoA dehydrogenase (3-oxotetradecanoyl-CoA), EC 1.1.1.35, 1.1.1.211
   (S)-3-Hydroxytetradecanoyl-CoA + NAD+ -> 3-Oxotetradecanoyl-CoA + H+ + NADH  (cytosol)
   Genes: fadB or fadJ

17. Fatty-acid-CoA thioesterase (hexadecanoate), EC 3.1.2.22, 3.1.2.2
   H2O + Palmitoyl-CoA (n-C16:0CoA) -> CoA + H+ + Hexadecanoate (n-C16:0)  (cytosol)
   Genes: tesB

18. 3-hydroxyacyl-CoA dehydratase (3-hydroxyoctanoyl-CoA), EC 4.2.1.17, 4.2.1.74
   (S)-3-Hydroxyoctanoyl-CoA <-> Trans-Oct-2-enoyl-CoA + H2O  (cytosol)
   Genes: fadJ or fadB

19. 3-hydroxyacyl-CoA dehydrogenase (3-oxododecanoyl-CoA), EC 1.1.1.35, 1.1.1.211
   3-Oxododecanoyl-CoA + H+ + NADH <-> (S)-3-Hydroxydodecanoyl-CoA + NAD+  (cytosol)
   Genes: fadB or fadJ

20. 3-hydroxyacyl-CoA dehydratase (3-hydroxydodecanoyl-CoA), EC 4.2.1.17, 4.2.1.74
   (S)-3-Hydroxydodecanoyl-CoA <-> Trans-Dodec-2-enoyl-CoA + H2O  (cytosol)
   Genes: fadJ or fadB

21. 3-hydroxyacyl-CoA dehydrogenase (3-oxododecanoyl-CoA), EC 1.1.1.35, 1.1.1.211
   (S)-3-Hydroxydodecanoyl-CoA + NAD+ -> 3-Oxododecanoyl-CoA + H+ + NADH  (cytosol)
   Genes: fadB or fadJ

22. 3-hydroxyacyl-CoA dehydrogenase (3-oxooctanoyl-CoA), EC 1.1.1.35, 1.1.1.211
   3-Oxooctanoyl-CoA + H+ + NADH <-> (S)-3-Hydroxyoctanoyl-CoA + NAD+  (cytosol)
   Genes: fadB or fadJ

23. 3-hydroxyacyl-CoA dehydrogenase (3-oxooctanoyl-CoA), EC 1.1.1.35, 1.1.1.211
   (S)-3-Hydroxyoctanoyl-CoA + NAD+ -> 3-Oxooctanoyl-CoA + H+ + NADH  (cytosol)
   Genes: fadJ or fadB

Genes: fadJ, fadB, fadI, fadA, tesB

Subsystem: Fatty acid elongation